eticlopride
Homo sapiens, Comparative Toxicogenomics Database, MeSH C045989

Eticlopride results in decreased activity of protein:
- DRD2 (PMID 27920206)

Eticlopride binds to protein:
- DRD3 (PMID 31323226)

Eticlopride results in increased activity of protein:
- NR1I2 (PMID 25455453)

Interactions in context:
- [eticlopride results in increased activity of NR1I2 protein] which results in increased expression of CYP3A4 mRNA (PMID 25455453)

Effects on cell and tissue processes:
- eticlopride inhibits the reaction [Quinpirole results in decreased positive regulation of cell population proliferation], in Lung, Cell Line, Tumor, Neoplastic Stem Cells (PMID 27920206)
